TFRC: innate immunity interactions
Curated in InnateDB. Organism: Homo sapiens.

ADRB2 physically associates with TFRC (physical association). coimmunoprecipitation, epithelial cell, embryonic kidney cell line, PMID 23798571
RNF2 (RING1B) physically associates with TFRC (physical association). anti bait coimmunoprecipitation, epithelial cell, prostate gland, PMID 24457600